H2AFY: innate immunity interactions
Curated in InnateDB. Organism: Homo sapiens.

- BMI1 interacts with H2AFY (physical association). coimmunoprecipitation, epithelial cell, prostate gland, PMID 24457600; affinity chromatography technology, PMID 24457600
- EED interacts with H2AFY (physical association). anti bait coimmunoprecipitation, epithelial cell, prostate gland, PMID 24457600; affinity chromatography technology, PMID 24457600
- EZH2 interacts with H2AFY (physical association). anti bait coimmunoprecipitation, PMID 19734898; anti bait coimmunoprecipitation, epithelial cell, prostate gland, PMID 24457600; affinity chromatography technology, PMID 24457600
- H2AFY interacts with IL24 (physical association; IL24 dna). chromatin immunoprecipitation assay, epithelial cell, breast adenocarcinoma cell line, PMID 24752897
- H2AFY interacts with MAPK12 (physical association; MAPK12 dna). chromatin immunoprecipitation assay, epithelial cell, breast adenocarcinoma cell line, PMID 24752897
- H2AFY interacts with NELL2 (physical association; NELL2 dna). chromatin immunoprecipitation assay, epithelial cell, breast adenocarcinoma cell line, PMID 24752897
- H2AFY interacts with SOCS2 (physical association; SOCS2 dna). chromatin immunoprecipitation assay, epithelial cell, breast adenocarcinoma cell line, PMID 24752897
- H2AFY interacts with TFF1 (physical association; TFF1 dna). chromatin immunoprecipitation assay, epithelial cell, breast adenocarcinoma cell line, PMID 24752897
- H2AFY interacts with TMOD3 (physical association). chromatin immunoprecipitation assay, epithelial cell, breast adenocarcinoma cell line, PMID 24752897
- H2AFY interacts with TNFSF10 (physical association; TNFSF10 dna). chromatin immunoprecipitation assay, epithelial cell, breast adenocarcinoma cell line, PMID 24752897
- H2AFY interacts with TSPAN5 (physical association; TSPAN5 dna). chromatin immunoprecipitation assay, epithelial cell, breast adenocarcinoma cell line, PMID 24752897
- Phosphorylation of H2AFY by SRPK1 (phosphorylation reaction; SRPK1 as enzyme, H2AFY as enzyme target). protein kinase assay, PMID 23602568
- RNF2 interacts with H2AFY (physical association). anti bait coimmunoprecipitation, epithelial cell, prostate gland, PMID 24457600; affinity chromatography technology, PMID 24457600
- SUZ12 interacts with H2AFY (physical association). anti bait coimmunoprecipitation, epithelial cell, prostate gland, PMID 24457600; affinity chromatography technology, PMID 24457600